The expanding world of small RNAs in plants
The expanding world of small RNAs in plants. Filipe Borges, et al. Nat Rev Mol Cell Biol. ;16(12):727-741. PMC4948178, F3

a. Plant microRNAs (miRNAs) target transcripts for cleavage or translational repression, and also trigger the production of secondary small-interfering RNAs (siRNAs) from mRNAs, non-coding RNAs and transposable elements. The most accepted mechanism for the biogenesis of trans-acting siRNA (tasiRNA), phased siRNA (phasiRNA) and epigenetically activated siRNA (easiRNA) relies on two distinct pathways. One consists a two-hit system utilizing two 21-nucleotide (nt) miRNAs per transcript, and requires the activity of an RNA-inducing silencing complex comprising ARGONAUTE 7 (AGO7). The second pathway consists of a one-hit system that usually involves a 22-nt miRNA loaded on AGO1, or 22-nt miRNA variants that are produced from monouridylation of 21-nt miRNAs (see ). Both pathways are routed towards RNA-DEPENDENT RNA POLYMERASE 6 (RDR6)-mediated dsRNA synthesis aided by SUPPRESSOR OF GENE SILENCING 3 (SGS3), and processing of 21 and 22-nucleotide siRNAs by DICER-LIKE 4 (DCL4) and DCL2, respectively. RNA Polymerase II (Pol II)-derived transcripts might also produce miRNA-independent secondary siRNA via interactions with other RNA processing machineries such as the spliceosome, or during RNA decay,, but these pathways are not fully understood. b. An additional phasiRNA biogenesis pathway was found in monocot plants such as maize and rice, which involves the transcription of non-coding PHAS transcripts form intergenic loci. Two miRNAs (miR2118 and miR2275) were found involved in cleavage of PHAS transcripts by an unknown AGO protein. These cleavage products are converted into dsRNA by RDR6 and SGS3, and processed into 21- and 24-nucleotide phasiRNAs by DCL4 and DCL5, respectively (reviewed in ).

Text mining of the figure suggests these Homo sapiens genes: AGO1
